Organism: Mus musculus
Source: miRTarBase
Content: experimentally tested microRNA to target interactions; genes are those of the organism named

Weak evidence from HITS-CLIP, PMID 21258322 (4):
Otol1 Mrpl11 Eif2ak2 Crx

Weak evidence from HITS-CLIP, PMID 23142080 (3):
- Adgrf5 (adhesion G protein-coupled receptor F5)
- Lins1 (lines homolog 1)
- Rab39b (RAB39B, member RAS oncogene family)

Weak evidence from HITS-CLIP, PMID 25083871 (2):
Nomo1 Evi2b

microRNA: mmu-miR-1897-3p
